Uranium dioxide (cpd17037) in ModelSEED biochemistry

formula O2U, charge 0, mass 0.0

Formed in:
- mql7 [outside] + Uranyl [inside] <=> 2 H+ [inside] + Menaquinone 7 [outside] + Uranium dioxide [inside] (rxn13754)
- methymenaquinol 7 [outside] + Uranyl [inside] <=> 2 H+ [inside] + methylmenaquinone 7 [outside] + Uranium dioxide [inside] (rxn13755)